Poly(ribitol phosphate) teichoic acid biosynthesis in Staphylococcus saprophyticus subsp. saprophyticus (strain ATCC 15305 / DSM 20229 / NCIMB 8711 / NCTC 7292 / S-41)

Class: Cell wall biogenesis

Member: Ribitol-5-phosphate cytidylyltransferase, gene tarI (SSP0354), UniProt Q4A0A8, EC 2.7.7.40
  D-ribitol 5-phosphate + CTP + H(+) = CDP-L-ribitol + diphosphate [RHEA:12456]
  Evidence for the pathway: by sequence model
